Candidate Homo sapiens genes, from OCR of the figure and alias matching: CASR, TRPV4, PIEZO1

Caption: The propagation of pressure in the epidermis and certain mechanotransducers involving the modulation of mechanical stimuli in keratinocytes. The upward maturation of keratinocytes within the epidermis contributes to the mechanical resistance of skin. Among all membranous channels and receptors, CaSR, TRP (TRPV4 as representative), and PIEZO channels are major categories in charge of mechanotransduction. Yoda1 can act as an agonist of PIEZO1 channel and generates calcium influx in association with other signaling pathways, eliciting further neurochemical responses that expedite signal modulation. The release of ATP from keratinocytes also interacts with P2X4 receptors of sensory neurons to mediate cellular mechanosensitivity toward physical stimulation. ATP—adenosine triphosphate; Ca2+—calcium ion; CaSR—calcium-sensing receptor; TRPV4—transient receptor potential channel subfamily V member 4.
Paper: The Pressurized Skin: A Review on the Pathological Effect of Mechanical Pressure on the Skin from the Cellular Perspective. Wei-Chen Chien, et al. Int J Mol Sci. 2023 Oct;24(20). PMC10607711, F2
Pathway figure: Propagation of pressure in the epidermis and certain mechanotransducers involving the modulation of mechanical stimuli in keratinocytes
